Myosin light chain 3 (MYL3, UniProt P08590)

Organism: Homo sapiens

Function
Regulatory light chain of myosin. Does not bind calcium

Reactions it takes part in
Myosin light chain 3 => Myosin light chain 3 + Phosphate; catalysed by Myosin light chain kinase, smooth muscle